# alcohol-forming fatty acyl-CoA reductase
KEGG ortholog K28139
Symbol: fcrA
EC: 1.2.1.84

[Reactions catalysed]
* Long-chain acyl-CoA + 2 NADPH + 2 H+ <=> Long-chain alcohol + 2 NADP+ + CoA (R10104)

[Pathways]
* Cutin, suberine and wax biosynthesis (map00073)
* Biosynthesis of secondary metabolites (map01110)

[Functional classification]
* Enzymes > 1. Oxidoreductases > 1.2  Acting on the aldehyde or oxo group of donors > 1.2.1  With NAD+ or NADP+ as acceptor > 1.2.1.84  alcohol-forming fatty acyl-CoA reductase (NADPH)

[Cross-references]
* COG: COG1257

[References]
* Grossi V et al. Halophilic archaea produce wax esters and use an alternative fatty acyl-CoA reductase for precursor synthesis. ISME J wraf035 (2025) PMID:39993224
